ANKRD1: pathway-derived functional interactions
Reactome functional interaction network. Organism: Homo sapiens.

ANKRD1 is acted on by [expression control] EGR1, ESR1, FOS, FOXA1, GATA2, JUN, JUND, NR3C1, SMAD1, SMAD3.